# KATNA1
Organism: Homo sapiens
Identifier: O75449
Protein name: Katanin p60 ATPase-containing subunit A1

Regulation collected from pathway and interaction resources:
KATNB1 (Katanin p80 WD40 repeat-containing subunit B1) activates KATNA1 [HINT, HPRD, IntAct, Lit-BM-17, SIGNOR; PMID 16203747, 26496610, 26929214, 33961781, 9568719, 10751153]
DCAF1+DDB1+UBR5 complex inhibits KATNA1 [SIGNOR; PMID 19287380]
DYRK2 (Dual specificity tyrosine-phosphorylation-regulated kinase 2) inhibits KATNA1 [PhosphoSite, SIGNOR, dbPTM, iPTMnet; PMID 19287380]
E2F4 (Transcription factor E2F4) regulates transcription of KATNA1 [HTRIdb; PMID 17531812]
Phosphorylation at Ser42 by DYRK2 [PhosphoSite, SIGNOR, dbPTM; PMID 19287380]
Phosphorylation at Ser109 by DYRK2 [PhosphoSite, SIGNOR, dbPTM; PMID 19287380]
Phosphorylation at Thr133 by DYRK2 [PhosphoSite, SIGNOR, dbPTM; PMID 19287380]
Binding partners, no direction known: KATNBL1 [HINT, IntAct; PMID 26496610, 26929214, 33961781]

Intercellular roles and location: intracellular, receptor